Reaction catalysed:
- D-ribosyl-base(1) + base(2) = D-ribosyl-base(2) + base(1)

This is EC 2.4.2.5, nucleoside ribosyltransferase.
Class: Transferases (EC 2.-.-.-) > Glycosyltransferases (EC 2.4.-.-) > Pentosyltransferases (EC 2.4.2.-)
Comments:
- Base(1) and base(2) represent various purines and pyrimidines.
